glutamate degradation IX

Organism: Saccharomyces cerevisiae S288C
Source: YeastPathways SGD 22.5

Identifier: PWY-3322
Pathway class: L-glutamate Degradation
References: PMID 1975578

Summary:
In S. cerevisiae cells, the amino group of glutamate and the amide group of glutamine are the source of nitrogen for all other macromolecules [PMID 1975578]. In order to provide ammonia for the synthesis of glutamine during growth on glutamate-yielding nitrogen sources, cells degrade glutamate into ammonia. The main pathway for S. cerevisiae glutamate degradation is catalyzed by the NAD dependent glutamate dehydrogenase encoded by GDH2 [PMID 1975578]. Transcriptional regulation of GDH2 is dependent upon six different sequence elements present in the promoter [PMID 1682801]. Two elements behave as upstream activation sites (UAS) while the remaining four sites inhibit the effects of the two UASs [PMID 1652057]. One UAS has been shown to activate transcription during growth on nonfermentable carbon sources or on limiting amounts of glucose [PMID 1652057]. The other UAS is under the control of nitrogen catabolite repression (NCR) [PMID 4394512]. Under nitrogen-poor conditions, GDH2 expression is upregulated by the transcriptional activator Gln3p and the co-activator Hfi1p [PMID 1990286], [PMID 8416910], [PMID 10048020]. Conversely, in the presence of an optimal nitrogen source such as glutamine, GDH2 transcription is repressed by the transcription factor Ure2p [PMID 1990286]. Unrelated to NCR, GDH2 gene expression is regulated by ammonia concentrations. An increase in intracellular ammonia leads to a decrease in GDH2 expression [PMID 12851403] but an increase in extracellular ammonia leads to an increase in GDH2 transcription and Gdh2p activity [PMID 7592450]. Gdh2p enzyme activity also appears to be regulated by phosphorylation through cAMP-dependent and cAMP-independent protein kinases and subsequent proteolysis [PMID 6319381], [PMID 7009211].

Reactions in order:
1. NAD+ + H2O + L-glutamate <=> 2-oxoglutarate + ammonium + NADH + H+ (EC 1.4.1.2; GLUTAMATE-DEHYDROGENASE-RXN)
   enzyme: NAD-dependent glutamate dehydrogenase, encoded by GDH2 (YDL215C); evidence: experimental, PMID 1682801

Genes (1): GDH2
